Organism: Homo sapiens

Regulation collected from pathway and interaction resources:
1. NFKB1 complex induces transcription of [this gene product] [CytReg, ExTRI, GEREDB, TRRUST; PMID 12820969, 15470505, 17182562, 19655301, 20953353, 25656506]
2. NFKB1+NFKB2 complex induces transcription of [this gene product] [CytReg, ExTRI, GEREDB, TRRUST; PMID 12820969, 15470505, 17182562, 19655301, 20953353, 25656506]
3. NFKB1+REL complex induces transcription of [this gene product] [CytReg, ExTRI, GEREDB, TRRUST; PMID 12820969, 15470505, 17182562, 19655301, 20953353, 25656506]
4. NFKB1+RELA complex induces transcription of [this gene product] [CytReg, ExTRI, GEREDB, TRRUST; PMID 12820969, 15470505, 17182562, 19655301, 20953353, 25656506]
5. NFKB1+RELB complex induces transcription of [this gene product] [CytReg, ExTRI, GEREDB, TRRUST; PMID 12820969, 15470505, 17182562, 19655301, 20953353, 25656506]
6. NFKB2 complex induces transcription of [this gene product] [CytReg, ExTRI, GEREDB, TRRUST; PMID 12820969, 15470505, 17182562, 19655301, 20953353, 25656506]
7. NFKB2+REL complex induces transcription of [this gene product] [CytReg, ExTRI, GEREDB, TRRUST; PMID 12820969, 15470505, 17182562, 19655301, 20953353, 25656506]
8. NFKB2+RELA complex induces transcription of [this gene product] [CytReg, ExTRI, GEREDB, TRRUST; PMID 12820969, 15470505, 17182562, 19655301, 20953353, 25656506]
9. NFKB2+RELB complex induces transcription of [this gene product] [CytReg, ExTRI, GEREDB, TRRUST; PMID 12820969, 15470505, 17182562, 19655301, 20953353, 25656506]
10. REL complex induces transcription of [this gene product] [CytReg, ExTRI, GEREDB, TRRUST; PMID 12820969, 15470505, 17182562, 19655301, 20953353, 25656506]
11. RELA complex induces transcription of [this gene product] [CytReg, ExTRI, GEREDB, TRRUST; PMID 12820969, 15470505, 17182562, 19655301, 20953353, 25656506]
12. RELA+RELB complex induces transcription of [this gene product] [CytReg, ExTRI, GEREDB, TRRUST; PMID 12820969, 15470505, 17182562, 19655301, 20953353, 25656506]
13. RELB complex induces transcription of [this gene product] [CytReg, ExTRI, GEREDB, TRRUST; PMID 12820969, 15470505, 17182562, 19655301, 20953353, 25656506]
14. REL+RELA complex induces transcription of [this gene product] [CytReg, ExTRI, GEREDB, TRRUST; PMID 12820969, 15470505, 17182562, 19655301, 20953353, 25656506]
15. REL+RELB complex induces transcription of [this gene product] [CytReg, ExTRI, GEREDB, TRRUST; PMID 12820969, 15470505, 17182562, 19655301, 20953353, 25656506]
16. RELB (Transcription factor RelB) induces transcription of [this gene product] [CytReg, GEREDB, KEGG, TRRUST, DoRothEA confidence A; PMID 12820969, 15470505, 17182562, 19655301, 20953353]
17. NFKB1 (Nuclear factor NF-kappa-B p105 subunit) induces transcription of [this gene product] [CytReg, TRRUST, DoRothEA confidence D; PMID 12820969, 17182562, 20953353]
18. RELA (Transcription factor p65) induces transcription of [this gene product] [CytReg, TRRUST, DoRothEA confidence D; PMID 12820969, 17182562, 25656506]
19. NFKB2 (Nuclear factor NF-kappa-B p100 subunit) induces transcription of [this gene product] [CytReg; PMID 12820969, 17182562]
20. E2F4 (Transcription factor E2F4) regulates transcription of [this gene product] [HTRIdb; PMID 17531812]
21. IRF1 (Interferon regulatory factor 1) induces transcription of [this gene product] [CytReg, ExTRI, GEREDB, NTNU.Curated; PMID 17182562]
22. IRF3 (Interferon regulatory factor 3) induces transcription of [this gene product] [CytReg, ExTRI, NTNU.Curated; PMID 17182562]
23. IRF5 (Interferon regulatory factor 5) induces transcription of [this gene product] [CytReg; PMID 17182562]
24. IRF7 (Interferon regulatory factor 7) induces transcription of [this gene product] [CytReg, ExTRI, NTNU.Curated; PMID 17182562]
25. IRF9 (Interferon regulatory factor 9) induces transcription of [this gene product] [CytReg; PMID 17182562]
26. STAT1 (Signal transducer and activator of transcription 1-alpha/beta) induces transcription of [this gene product] [CytReg; PMID 17182562]
27. STAT2 (Signal transducer and activator of transcription 2) induces transcription of [this gene product] [CytReg; PMID 17182562]
28. Binding partners, no direction known: [this gene product] [HINT, HPRD; PMID 35156805, 9153236]; CCL22 [HPRD, InnateDB; PMID 15714581]; CXCL13 [HINT, HPRD; PMID 15546958, 16678487]

Intercellular roles and location: extracellular, intracellular, ligand, secreted

Target: CCL19
Identifier: Q99731
Protein name: C-C motif chemokine 19